# aerobactin synthase
EC 6.3.2.39
Class: Ligases > Forming carbon-nitrogen bonds > Acid-D-amino-acid ligases (peptide synthases)
Systematic name: N2-citryl-N6-acetyl-N6-hydroxy-L-lysine:N6-acetyl-N6-hydroxy-L-lysine ligase (AMP-forming)
Also called: iucC (gene name)

[Reaction]
* ATP + N2-citryl-N6-acetyl-N6-hydroxy-L-lysine + N6-acetyl-N6-hydroxy-L-lysine = AMP + diphosphate + aerobactin

[Reactions in KEGG]
* N2-Citryl-N6-acetyl-N6-hydroxy-L-lysine + N6-Acetyl-N6-hydroxy-L-lysine + ATP <=> Aerobactin + AMP + Diphosphate (R10091)

[Substrates]
* ATP; N2-citryl-N6-acetyl-N6-hydroxy-L-lysine; N6-acetyl-N6-hydroxy-L-lysine

[Products]
* AMP; diphosphate; aerobactin

[Pathways]
* Biosynthesis of various other secondary metabolites (map00997)
* Metabolic pathways (map01100)
* Biosynthesis of secondary metabolites (map01110)
* Microbial metabolism in diverse environments (map01120)

[Comment]
* Requires Mg2+. The enzyme is involved in the biosynthesis of aerobactin, a dihydroxamate siderophore. It belongs to a class of siderophore synthases known as type C nonribosomal peptide synthase-independent synthases (NIS). Type C enzymes are responsible for the formation of amide or ester bonds between a variety of substrates and a prochiral carboxyl group of a citrate molecule that is already linked to a different moiety at its other prochiral carboxyl group. The enzyme is believed to form an adenylate intermediate prior to ligation.

[Orthologs]
* aerobactin synthase (iucC, K03895)

[History]
* EC 6.3.2.39 created 2012, modified 2019

[References]
* Gibson F and Magrath DI. The isolation and characterization of a hydroxamic acid (aerobactin) formed by Aerobacter aerogenes 62-I. Biochim Biophys Acta 192:175-84 (1969) PMID:4313071
* Maurer PJ and Miller M. Microbial iron chelators: total synthesis of aerobactin and its constituent amino acid, N6-acetyl-N6-hydroxylysine. J Am Chem Soc 104:3096-3101 (1982)
* Appanna DL et al. Aerobactin synthesis in a cell-free system of Aerobacter aerogenes 62-1. Biochim Biophys Acta 801:437-443 (1984)
* de Lorenzo V et al. Aerobactin biosynthesis and transport genes of plasmid ColV-K30 in Escherichia coli K-12. J Bacteriol 165:570-8 (1986) PMID:2935523
* de Lorenzo V and Neilands JB. Characterization of iucA and iucC genes of the aerobactin system of plasmid ColV-K30 in Escherichia coli. J Bacteriol 167:350-5 (1986) PMID:3087960
* Challis GL. A widely distributed bacterial pathway for siderophore biosynthesis independent of nonribosomal peptide synthetases. Chembiochem 6:601-11 (2005) PMID:15719346
* Oves-Costales D et al. The long-overlooked enzymology of a nonribosomal peptide synthetase-independent pathway for virulence-conferring siderophore biosynthesis. Chem Commun (Camb) 6530-41 (2009) PMID:19865642
